12-(9Z-hexadecenoyloxy)-octadecanoate + H2O = 12-hydroxyoctadecanoate + (9Z)-hexadecenoate + H(+)
Rhea reaction RHEA:52072

Participants:
- 12-(9Z-hexadecenoyloxy)-octadecanoate [12-[(9Z)-hexadecenoyloxy]octadecanoate]: CHEBI:136312; formula C34H63O4, charge -1; SMILES CCCCCC/C=C\CCCCCCCC(=O)OC(CCCCCC)CCCCCCCCCCC(=O)[O-]
- H2O [water]: CHEBI:15377; formula H2O, charge 0; SMILES O
- 12-hydroxyoctadecanoate: CHEBI:84201; formula C18H35O3, charge -1; SMILES CCCCCCC(O)CCCCCCCCCCC(=O)[O-]
- (9Z)-hexadecenoate [palmitoleate]: CHEBI:32372; formula C16H29O2, charge -1; SMILES CCCCCC/C=C\CCCCCCCC(=O)[O-]
- H(+) [hydron]: CHEBI:15378; formula H, charge 1; SMILES [H+]
Reaction SMILES (left to right): CCCCCC/C=C\CCCCCCCC(=O)OC(CCCCCC)CCCCCCCCCCC(=O)[O-].[H]O[H]>>CCCCCCC(O)CCCCCCCCCCC(=O)[O-].CCCCCC/C=C\CCCCCCCC(=O)[O-].[H+]
Status: approved, chemically balanced.
Gene Ontology function: GO:0120573 FAHFA hydrolase activity

Enzymes curated in Swiss-Prot (10 proteins, 5 organisms):
- Homo sapiens (Human): CEL, Bile salt-activated lipase (P19835; physiological direction left-to-right; by similarity); ADTRP, Androgen-dependent TFPI-regulating protein (Q96IZ2; physiological direction left-to-right; experimental; PMID:27018888); AIG1, Androgen-induced gene 1 protein (Q9NVV5; physiological direction left-to-right; experimental; PMID:27018888)
- Mus musculus (Mouse): Cel, Bile salt-activated lipase (Q64285; physiological direction left-to-right; experimental; PMID:27509211); Adtrp, Androgen-dependent TFPI-regulating protein (Q8C138; physiological direction left-to-right; by similarity); Aig1, Androgen-induced gene 1 protein (Q9D8B1; physiological direction left-to-right; by similarity)
- Bos taurus (Bovine): CEL, Bile salt-activated lipase (P30122; physiological direction left-to-right; by similarity)
- Mesocricetus auratus (Golden hamster): ADTRP, Androgen-dependent TFPI-regulating protein (Q60534; physiological direction left-to-right; by similarity)
- Rattus norvegicus (Rat): Cel, Bile salt-activated lipase (P07882; physiological direction left-to-right; by similarity); Adtrp, Androgen-dependent TFPI-regulating protein (Q5M828; physiological direction left-to-right; by similarity)

Literature: PMID:27018888, PMID:27509211
